Organism: Homo sapiens
Source: DisGeNet, disease

Members (4):
- GATA5, NKX2-5, NOTCH1, SMAD6

Category: Bicuspid aortic valve